A KEGG ortholog group

Pathways
  Nonribosomal peptide structures (map01054)

Functional classification
  KEGG Orthology (KO) > Brite Hierarchies > Protein families: metabolism > Polyketide biosynthesis proteins
  Polyketide biosynthesis proteins > Polyketide synthase (PKS) > PKS-NRPS hybrid > Bacterial type (modular) > Bleomycin synthetase

The ortholog described above: nonribosomal peptide synthetase protein BlmX
KEGG ortholog K16108
Symbol: blmX

References
  Du L et al. The biosynthetic gene cluster for the antitumor drug bleomycin from Streptomyces verticillus ATCC15003 supporting functional interactions between nonribosomal peptide synthetases and a polyketide synthase. Chem Biol 7:623-42 (2000) doi:10.1016/S1074-5521(00)00011-9
